Silicone Oils
Homo sapiens, Comparative Toxicogenomics Database, MeSH D012827

Effects on cell and tissue processes:
- Silicone Oils results in increased positive regulation of cell death, in Neural Stem Cells, Cell Line, Tumor (PMID 26552463)
